One subsystem of Sco-GEM, a genome-scale metabolic model of Streptomyces coelicolor A3(2): 1 reaction and 14 genes.
The model file names no subsystems; reactions are grouped by the subsystem or pathway that their identifiers have in BiGG, VMH, KEGG or MetaCyc, so a group may be only a fragment of its pathway.

reaction | equation | compartment | EC | gene rule | PMID
fatty-acid-CoA ligase (tetradecenoate) | ATP + CoA + tetradecenoate (n-C14:1) -> AMP + Diphosphate + Tetradecenoyl-CoA (n-C14:1CoA) | cytoplasm | 6.2.1.3 | SC2G5.17 [SCO6196] or SC2G5.16 [SCO6195] or SC6G10.04 [SCO2131] or SCC24.15 [SCO2444] or SCC77.28c [SCO2561] or SCC46.05c [SCO2720] or SCE36.03 [SCO3436] or 2SC10A7.10 [SCO4006] or StBAC16H6.18c [SCO5983] or SC4B5.02c [SCO6552] or SC6F7.21 [SCO6968] or SC7A12.11 [SCO7244] or SCO4503 or SCO6790 | -

Genes: SC2G5.17, SC2G5.16, SC6G10.04, SCC24.15, SCC77.28c, SCC46.05c, SCE36.03, 2SC10A7.10, StBAC16H6.18c, SC4B5.02c, SC6F7.21, SC7A12.11, SCO4503, SCO6790

Subsystem: Fatty Acid Metabolism